Trim12c: innate immunity interactions
Curated in InnateDB. Organism: Mus musculus.

- Traf6 interacts with Trim12c (physical association). anti tag coimmunoprecipitation, epithelial cell, embryonic kidney cell line, PMID 26503954